Curated chemical-gene interactions, Comparative Toxicogenomics Database
Organism: organism not stated

The compound results in decreased activity of protein:
- BCHE (PMID 27238725)

Compound: bambuterol (MeSH C047766)
